origin recognition complex subunit 4
KEGG ortholog K02606
Symbol: ORC4

Pathways
  Cell cycle (map04110)
  Cell cycle - yeast (map04111)
  Meiosis - yeast (map04113)

Diseases
  Meier-Gorlin syndrome (H01889)

Functional classification
  KEGG Orthology (KO) > Brite Hierarchies > Protein families: genetic information processing > DNA replication proteins
  DNA replication proteins > Eukaryotic type > DNA Replication Initiation Factors > pre-RC (pre-replication complex)

Genes in model organisms
  Homo sapiens (human): ORC4
  Mus musculus (house mouse): Orc4
  Drosophila melanogaster (fruit fly): Orc4
  Saccharomyces cerevisiae (budding yeast): ORC4
  Arabidopsis thaliana (thale cress): ORC4
  Rattus norvegicus (rat): Orc4
  Danio rerio (zebrafish): orc4
  Schizosaccharomyces pombe (fission yeast): orc4
  Oryza sativa japonica (Japanese rice): ORC4

References
  Chan KM and Zhang Z. Leucine-rich repeat and WD repeat-containing protein 1 is recruited to pericentric heterochromatin by trimethylated lysine 9 of histone H3 and maintains heterochromatin silencing. J Biol Chem 287:15024-33 (2012) doi:10.1074/jbc.M111.337980
